Pathway: glycolysis
Organism: Fasciola hepatica (Liver fluke)

Class: Carbohydrate degradation

Sub-pathway: pyruvate from D-glyceraldehyde 3-phosphate
Step 4 of 5: Enolase, gene ENO, UniProt Q27655, EC 4.2.1.11
  (2R)-2-phosphoglycerate = phosphoenolpyruvate + H2O [RHEA:10164]
  Cofactors: Mg(2+)
  Location: Cytoplasm
